A compound

[Properties]
Formula: C8H8O
Exact mass: 120.0575
Mol weight: 120.15

[Reactions]
2-Methylbenzyl alcohol + NAD+ <=> this compound + NADH + H+ (R05348, EC 1.1.1.90)
this compound + NADP+ + H2O <=> o-Toluate + NADPH + H+ (R05663, EC 1.2.1.28, 1.2.1.7)

[Pathways]
Xylene degradation (map00622)
Metabolic pathways (map01100)
Microbial metabolism in diverse environments (map01120)
Degradation of aromatic compounds (map01220)

[Modules]
Xylene degradation, xylene => methylbenzoate (M00537)

Name of this compound: 2-Methylbenzaldehyde
KEGG compound C07214
Also called: o-Toluic aldehyde; 2-Formyltoluene; o-Tolualdehyde

[Cross-references]
CAS: 529-20-4
PubChem: 9423
ChEBI: 27434
J-GLOBAL: J6.680J
